enviPath rule secondary Aliphatic > secondary Alcohol: [#7,#8:7]~[#6:5][#6;A;!R!$(CCNC(=O)C(O)C(C)(C)COP(O)(=O)OP(O)(=O)OCC1OC(C(O)C1OP(O)(O)=O)n1cnc2c(N)ncnc12)!$(CCC(=O)NC(CS)C(=O)NCC([O-])=O)!$(CC(=O)NC(CS)C(=O)NCC([O-])=O):3]([H])([H:2])[#6:6]>>[#7,#8:7]~[#6:5][C:3]([H:2])([#6:6])[#8]

[#7,#8:7]~[#6:5][#6;A;!R!$(CCNC(=O)C(O)C(C)(C)COP(O)(=O)OP(O)(=O)OCC1OC(C(O)C1OP(O)(O)=O)n1cnc2c(N)ncnc12)!$(CCC(=O)NC(CS)C(=O)NCC([O-])=O)!$(CC(=O)NC(CS)C(=O)NCC([O-])=O):3]([H])([H:2])[#6:6]
[#7,#8:7]~[#6:5][C:3]([H:2])([#6:6])[#8]